Relations of Homo sapiens NLRC5 in Comparative Toxicogenomics Database, through Pathway Commons
Pathway Commons computed the links between genes from records about chemicals. Many just mean that two genes share a chemical or a treatment in the cited papers.

NLRC5 changes the state of AKT1; NFKBIA [PMID 26806094]; RELA [PMID 26806094]; VEGFA.
NLRC5 controls expression of ACTA2 [PMID 26806094]; AKT1; COL1A1 [PMID 26806094].
NLRC5 has its expression controlled by INS [PMID 26806094]; TGFB1 [PMID 30165855].
NLRC5 is affected by 17beta-estradiol [PMID 30165855]; 2,3,7,8-tetrachlorodibenzodioxine [PMID 20106945, 32109520, 33387578]; 2-palmitoylglycerol [PMID 37199045]; 3-isobutyl-1-methyl-7H-xanthine [PMID 26806094]; Arsenic [PMID 25304211]; LY294002 [PMID 27338800]; N(alpha)-methyl-L-tryptophan [PMID 31054353]; acrolein [PMID 32699268]; aflatoxin B1 [PMID 27153756]; alpha-pinene [PMID 32699268]; benzo[a]pyrene [PMID 20106945, 23735875, 27901495, 30157460]; bisphenol A [PMID 31601247]; calcitriol [PMID 21592394]; cisplatin [PMID 27392435, 27594783]; copper(II) sulfate [PMID 19549813]; cyclosporin A [PMID 20106945, 27989131]; dexamethasone [PMID 26806094]; dicrotophos [PMID 28302478]; dioxygen [PMID 26516004]; disodium selenite [PMID 18175754]; doxorubicin [PMID 29803840]; fulvestrant [PMID 31601247]; methotrexate [PMID 24449571]; nevirapine [PMID 26626330]; nickel atom [PMID 24768652, 25583101].
NLRC5 is affected by ozone [PMID 32699268]; paracetamol [PMID 21420995]; perfluorohexanesulfonic acid [PMID 25812627]; perfluorononanoic acid [PMID 25812627]; perfluorooctane-1-sulfonic acid [PMID 25812627]; perfluorooctanoic acid [PMID 25812627]; potassium chromate [PMID 22714537]; ritonavir [PMID 26626330]; sodium arsenite [PMID 29319823, 34032870]; sulforaphane [PMID 31838189]; sunitinib [PMID 31533062]; testosterone [PMID 21592394]; triclosan [PMID 30510588]; tris(2-butoxyethyl) phosphate [PMID 29024780]; urethane [PMID 28818685]; volatile organic compound [PMID 32699268].